Reaction: N-[(R)-3-Hydroxybutyryl]-L-glutamyl-L-leucyl-D-leucyl-2,3-diaminopropionyl-L-aspartyl-D-leucyl-L-leucyl-N-acetylcysteamine thioester <-> H2O + N-Acetylcysteamine + Surfactin containing Dap(4) (SABIO-RK)